L-valine degradation in Arabidopsis thaliana (Mouse-ear cress)

Class: Amino-acid degradation

Member: Probable 3-hydroxyisobutyrate dehydrogenase-like 2, mitochondrial, gene At1g71170, UniProt Q9C991, EC 1.1.1.31
  3-hydroxy-2-methylpropanoate + NAD(+) = 2-methyl-3-oxopropanoate + NADH + H(+) [RHEA:17681]
  Location: Mitochondrion
Member: Probable 3-hydroxyisobutyrate dehydrogenase-like 3, mitochondrial, gene At1g71180, UniProt Q949M8, EC 1.1.1.31
  3-hydroxy-2-methylpropanoate + NAD(+) = 2-methyl-3-oxopropanoate + NADH + H(+) [RHEA:17681]
  Location: Mitochondrion
Member: Probable 3-hydroxyisobutyryl-CoA hydrolase 2, gene At2g30650, UniProt Q1PEY5, EC 3.1.2.4
  3-hydroxy-2-methylpropanoyl-CoA + H2O = 3-hydroxy-2-methylpropanoate + CoA + H(+) [RHEA:20888]
  Location: Peroxisome
  Function: Involved in valine catabolism.
Member: Probable 3-hydroxyisobutyryl-CoA hydrolase 3, gene At2g30660, UniProt Q6NMB0, EC 3.1.2.4
  3-hydroxy-2-methylpropanoyl-CoA + H2O = 3-hydroxy-2-methylpropanoate + CoA + H(+) [RHEA:20888]
  Location: Peroxisome
Member: Probable 3-hydroxyisobutyrate dehydrogenase, mitochondrial, gene At4g20930, UniProt Q9SUC0, EC 1.1.1.31
  3-hydroxy-2-methylpropanoate + NAD(+) = 2-methyl-3-oxopropanoate + NADH + H(+) [RHEA:17681]
  Location: Mitochondrion
Member: Probable 3-hydroxyisobutyrate dehydrogenase-like 1, mitochondrial, gene At4g29120, UniProt Q9SZE1, EC 1.1.1.31
  3-hydroxy-2-methylpropanoate + NAD(+) = 2-methyl-3-oxopropanoate + NADH + H(+) [RHEA:17681]
  Location: Mitochondrion
Member: Branched-chain-amino-acid aminotransferase 1, mitochondrial, gene BCAT1 (At1g10060), UniProt Q93Y32, EC 2.6.1.42
  L-leucine + 2-oxoglutarate = 4-methyl-2-oxopentanoate + L-glutamate [RHEA:18321]
  L-isoleucine + 2-oxoglutarate = (S)-3-methyl-2-oxopentanoate + L-glutamate [RHEA:24801]
  L-valine + 2-oxoglutarate = 3-methyl-2-oxobutanoate + L-glutamate [RHEA:24813]
  Cofactors: pyridoxal 5'-phosphate
  Location: Mitochondrion
Member: 3-hydroxyisobutyryl-CoA hydrolase 1, gene CHY1 (At5g65940), UniProt Q9LKJ1, EC 3.1.2.-, 3.1.2.4
  3-hydroxy-2-methylpropanoyl-CoA + H2O = 3-hydroxy-2-methylpropanoate + CoA + H(+) [RHEA:20888] PMID:11404361
  Regulation: Inhibited by copper.
  Location: Peroxisome
  Function: Involved in valine catabolism. May be indirectly involved in benzoic acid biosynthesis and in cold signaling and cold tolerance.
